Regulon: Purine regulon
Species: Bacillus pumilus SAFR-032
Database: RegPrecise 3
Biological process: Purine metabolism
Effector: Adenine; Guanine
Regulator family: RF00167
Regulog: Purine - Bacillales
Regulator type: RNA regulatory element
Size: 16 genes in 4 operons
Method: comparative genomics reconstruction; positions are relative to the first gene's start codon

Regulated operons:
- xpt-pbuX. Element: ATAATTTGAACACTA... at -218 (score 72.5). Genes: xpt (BPUM_1944): Xanthine phosphoribosyltransferase (EC 2.4.2.22); pbuX (BPUM_1943): Xanthine permease.
- pbuG. Element: GAAATCAAATAGATA... at -245 (score 82.8). Genes: pbuG (BPUM_0592): Hypoxanthine/guanine permease PbuG.
- pbuE. Element: TTTGAAGAAAAAAAT... at -176 (score 69.5). Genes: pbuE (BPUM_0198): Purine base efflux pump.
- purE-purK-purB-purC-purS-purQ-purL-purF-purM-purN-purH-purD. Element: TGAAATCAAAACACG... at -270 (score 80.4). Genes: purE (BPUM_0596): Phosphoribosylaminoimidazole carboxylase catalytic subunit (EC 4.1.1.21); purK (BPUM_0597): Phosphoribosylaminoimidazole carboxylase ATPase subunit (EC 4.1.1.21); purB (BPUM_0598): Adenylosuccinate lyase (EC 4.3.2.2); purC (BPUM_0599): Phosphoribosylaminoimidazole-succinocarboxamide synthase (EC 6.3.2.6); purS (BPUM_0600): Phosphoribosylformylglycinamidine synthase, PurS subunit (EC 6.3.5.3); purQ (BPUM_0601): Phosphoribosylformylglycinamidine synthase, glutamine amidotransferase subunit (EC 6.3.5.3); purL (BPUM_0602): Phosphoribosylformylglycinamidine synthase, synthetase subunit (EC 6.3.5.3); purF (BPUM_0603): Amidophosphoribosyltransferase (EC 2.4.2.14); purM (BPUM_0604): Phosphoribosylformylglycinamidine cyclo-ligase (EC 6.3.3.1); purN (BPUM_0605): Phosphoribosylglycinamide formyltransferase (EC 2.1.2.2); purH (BPUM_0606): IMP cyclohydrolase (EC 3.5.4.10) / Phosphoribosylaminoimidazolecarboxamide formyltransferase (EC 2.1.2.3); purD (BPUM_0607): Phosphoribosylamine--glycine ligase (EC 6.3.4.13).
